# KLHL42 (kelch like family member 42)

Organism: Homo sapiens
Source: UbiBrowser, known E3 ligase substrates

E3 family: BTB_3

Substrates (1):
- PPP2R5E (protein phosphatase 2 regulatory subunit B'epsilon): PMID 32071084
